Reaction: 1,2,3,4-Tetrahydronaphth-1-ol + NADP(+) = Lycoricidine + NADPH
Not balanced or not checked.
Compounds:
- 1,2,3,4-Tetrahydronaphth-1-ol (MNXM165405; sabiorkM:26160), C10H12O, charge 0, SMILES OC1CCCC2=CC=CC=C21
- NADP(+) (MNXM5; chebi:58349), C21H25N7O17P3, charge -3, SMILES NC(=O)C1=CC=C[N+]([C@@H]2O[C@H](COP(=O)([O-])OP(=O)([O-])OC[C@H]3O[C@@H](N4C=NC5=C4N=CN=C5N)[C@H](OP(=O)([O-])[O-])[C@@H]3O)[C@@H](O)[C@H]2O)=C1
- Lycoricidine (MNXM60716; chebi:6600), C14H13NO6, charge 0, SMILES O=C1N[C@@H]2C(=C[C@H](O)[C@@H](O)[C@H]2O)C2=CC3=C(C=C12)OCO3
- NADPH (MNXM738702; chebi:57783), C21H26N7O17P3, charge -4, SMILES NC(=O)C1=CN([C@@H]2O[C@H](COP(=O)([O-])OP(=O)([O-])OC[C@H]3O[C@@H](N4C=NC5=C4N=CN=C5N)[C@H](OP(=O)([O-])[O-])[C@@H]3O)[C@@H](O)[C@H]2O)C=CC1

The same reaction in each source database:
- SABIO-RK: NADP+ + 1,2,3,4-Tetrahydronaphth-1-ol = H+ + NADPH + alpha-Tetralone

Names: 20alpha-hydroxysteroid dehydrogenase; 3alpha-hydroxysteroid dehydrogenase (Re-specific); 3alpha-hydroxysteroid 3-dehydrogenase (Si-specific); trans-1,2-dihydrobenzene-1,2-diol dehydrogenase
EC numbers: 1.1.1; 1.1.1.149 (20alpha-hydroxysteroid dehydrogenase); 1.1.1.213 (3alpha-hydroxysteroid dehydrogenase (Re-specific)); 1.1.1.50 (3alpha-hydroxysteroid 3-dehydrogenase (Si-specific)); 1.3.1.20 (trans-1,2-dihydrobenzene-1,2-diol dehydrogenase)
Source identifiers: SABIO-RK 11030
MetaNetX MNXR130226
